Wnt- and TGFB superfamily signaling pathways
Recent Insights into the Contribution of the Changing Hypertrophic Chondrocyte Phenotype in the Development and Progression of Osteoarthritis. Ellen G. J. Ripmeester, et al. Front Bioeng Biotechnol. 2018;6:18. PMC5867295, F2

Overview of the canonical Wnt- and TGFβ superfamily signaling pathways and newly acquired insights into their relation to the development of the osteoarthritic (OA) chondrocyte hypertrophic phenotype. The canonical pathway was updated with recent insights in the role of Wnt- and TGFβ superfamily signaling in the hypertrophic switch occuring during OA development. In green pro-chondrogenic relations are shown, while pro-hypertrophic relations are depicted in red.

Automatic matches of the figure's words to Homo sapiens gene names (unchecked): GREM1, FRZB, MATN3, WNT3, SFRP1, DKK1, SMAD5, SMAD1, TAB1, AXIN2, GSK3B, APC, SMURF2, SMAD4, CTNNB1, EZH2, LRP5, TCF4, LEF1, ATF2, MEPE, ALPL, COL10A1, RUNX2, SOX9, ID1, LRP6
